Prkab2 (MGI:MGI:1336185)
Organism: Mus musculus
Type: Gene Ontology causal activity model

Annotated activities:
- Prkab2 has AMP-activated protein kinase activity [author statement supported by traceable reference: PMID 10098881]